Caption: A hypothetical processing schema of GPCR-IP3-IP3R-Ca2+ and mGluR5-MAPK signaling pathway before and after removal of PrPSc by resveratrol.
Paper: Different Aberrant Changes of mGluR5 and Its Downstream Signaling Pathways in the Scrapie-Infected Cell Line and the Brains of Scrapie-Infected Experimental Rodents. Chao Hu, et al. Front Cell Dev Biol. 2022;10:844378. PMC9133610, F11
Pathway figure: Different Aberrant Changes of mGluR5 and Its Downstream Signaling Pathways in the Scrapie-Infected Cell Line and the Brains of Scrapie-Infected Experimental Rodents
